MNXR148048: alpha-L-fucoside fucohydrolase

Reaction: alpha-L-fucose + Alcohol = an alpha-L-fucoside + H2O
Not balanced or not checked.
Compounds:
- alpha-L-fucose (MNXM1364298; chebi:42548), C6H12O5, charge 0, SMILES C[C@@H]1O[C@@H](O)[C@@H](O)[C@H](O)[C@@H]1O
- Alcohol (MNXM730842; keggC:C00069), H4O*, charge 0, SMILES [H]O[*]([H])([H])[H]
- an alpha-L-fucoside (MNXM8288; chebi:28349), C6H11O5*, charge 0, SMILES [*]O[C@@H]1O[C@@H](C)[C@@H](O)[C@@H](O)[C@@H]1O
- H2O (WATER; mnx:WATER), H2O, charge 0, SMILES [H]O[H]
EC numbers: 3.2.1.51 (alpha-L-fucosidase)

The same reaction in each source database:
- KEGG R03162 (alpha-L-fucoside fucohydrolase): alpha-L-Fucoside + H2O <=> Alcohol + L-Fucose
